MNXR150674: (2E,6E)-farnesyl-diphosphate diphosphate-lyase [cyclizing, (-)-alpha-cuprenene-forming]

Reaction: diphosphate + (-)-alpha-Cuprenene = (2E,6E)-farnesyl diphosphate
Mass and charge balanced.
EC numbers: 4.2.3.95 ((-)-alpha-cuprenene synthase)

The same reaction in each source database:
- KEGG R09895 ((2E,6E)-farnesyl-diphosphate diphosphate-lyase [cyclizing, (-)-alpha-cuprenene-forming]): trans,trans-Farnesyl diphosphate <=> (-)-alpha-Cuprenene + Diphosphate
